Complex: Amyloid-beta protein 42 complex
Organism: Mus musculus
Complex Portal accession: CPX-1107
Also called: beta-amyloid protein 42 homodimer; beta-amyloid protein 42 complex; beta-amyloid-42 complex; beta amyloid protein 42 complex; amyloid-beta-42 complex; amyloid beta protein 42 complex; amyloid-beta protein 42 homodimer; amyloid-beta-42 homodimer; amyloid beta protein 42 homodimer; beta-amyloid-42 homodimer; beta amyloid protein 42 homodimer; Abeta protein 42 complex
Assembly: Homodimer

Protein complex involved in modulation of signaling and synaptic function in the brain, predominantly in the cerebral cortex and hippocampus. May have a role in depressing synaptic activity thus preventing excitotoxicity. Influences synaptic plasticity through various receptors, including NMDAR, mGluR and alpha7 nicotinic acetylcholine receptors (CPX-234). Mediates dendritic spine loss leading to decreased synapse density, inhibition of long-term potentiation (LTP), enhancement of long-term depression (LTD), excessive calcium influx and mitochondrial impairment. May affect metal ion homeostasis by celating synaptic copper, zinc or iron ions. Oligomers of protein 42 only may have positive neurogenetic effects by activating synaptic protein kinases. Mostly found in the extracellular space with a small proportion occurring as membrane-bound species. Dimers and oligomers (CPX-1139) of soluble amyloid-beta peptides are the main pathogenic species linked to Alzheimer's disease. Insoluble fibrils and plaques form during the latter stages of the disease. Chaperones, such as alphaB-crystallins or clusterin (Q06890), bind to misfolded oligomeric species and form long-lived complexes, thereby preventing both their further growth into fibrils and their dissociation into synaptotoxic dimers. Amyloid-beta peptide may act as transcription factor for its own precursor protein App and its cleavage enzyme BACE1 (P56818) initiating a positive feedback mechanism that ultimately leads to amyloidogenesis and Alzheimer's disease.

Properties: Amyloid-beta protein 42 dimers are the smallest synaptotoxic species of the amyloid beta A4 protein and are inherently less thermodynamically stable than their oligomeric forms. Form anti-parallel beta-sheets.

Gene Ontology: negative regulation of Wnt signaling pathway (GO:0030178); extracellular space (GO:0005615); plasma membrane (GO:0005886); negative regulation of dendritic spine maintenance (GO:1902951); negative regulation of long-term synaptic potentiation (GO:1900272); positive regulation of long term synaptic depression (GO:1900454); amyloid-beta complex (GO:0106003); metal ion binding (GO:0046872)

Components:
App processed chain (Amyloid-beta precursor protein, UniProt P12023-PRO_0000000118), 2 copies

Evidence: biological system reconstruction evidence based on orthology evidence used in manual assertion (ECO:0005544)
References: PMID 26719327, PMID 12610652, PMID 18568035, PMID 15447668, PMID 22584060, PMID 21949245, PMID 23907583, PMID 23106396, PMID 21593310, PMID 22820466, PMID 26898943, PMID 28197076, PMID 15190117